Relations of Homo sapiens COL12A1 in Comparative Toxicogenomics Database, through Pathway Commons
Gene-to-gene relations here were derived automatically, often by joining two papers through a shared chemical. They need not mean that one gene acts on the other.

COL12A1 has its expression controlled by EGF [PMID 24758408]; INS [PMID 28628672]; NOG [PMID 27188386].
COL12A1 has its state changed by AQP7 [PMID 11972053, 32406909]; AQP9 [PMID 11972053, 19341753, 32406909]; AS3MT [PMID 28537708, 32406909]; CTSL [PMID 23968587, 32406909]; CXCL8 [PMID 25435355, 28238931]; GSTO1 [PMID 16930657, 32406909]; HSPA1A [PMID 25435355, 31730894]; PNP [PMID 12928150, 19248796, 32406909]; SLCO1B1 [PMID 16479312, 32406909].
COL12A1 is affected by 17beta-estradiol [PMID 16474171, 20226447, 21185374, 24758408]; 17beta-hydroxy-5alpha-androstan-3-one [PMID 29581250]; 2,2',4,4'-Tetrabromodiphenyl ether [PMID 31675489]; 2,3,7,8-tetrachlorodibenzodioxine [PMID 16962184, 21570461, 22574217, 34747641]; 2,4-dibromophenyl 2,4,6-tribromophenyl ether [PMID 31675489]; 3-isobutyl-1-methyl-7H-xanthine [PMID 28628672]; 4,4'-sulfonyldiphenol [PMID 28628672]; 5-fluorouracil [PMID 15205334, 16510598]; Bisphenol B [PMID 34186270]; CGP 52608 [PMID 28238834]; Copper [PMID 24690739]; Manganese [PMID 17175027]; N(alpha)-methyl-L-tryptophan [PMID 31054353]; Resveratrol [PMID 23557933, 26667767]; acrolein [PMID 32699268]; aflatoxin B1 [PMID 20106945, 27153756]; all-trans-retinoic acid [PMID 21934132]; alpha-pinene [PMID 32699268]; arsenite(3-) [PMID 32406909]; bazedoxifene [PMID 19914376]; benzo[a]pyrene [PMID 22300585, 22316170, 25435355, 27901495, 32234424]; bis(2-ethylhexyl) phthalate [PMID 31163220]; bisphenol A [PMID 16474171, 25181051, 30951980, 32370801, 34186270]; bisphenol F [PMID 28628672, 34186270]; cadmium atom [PMID 21120746].
COL12A1 is affected by carbamazepine [PMID 25979313]; cisplatin [PMID 27392435]; clothianidin [PMID 31626844]; cobalt dichloride [PMID 19320972]; copper(II) sulfate [PMID 20599845]; cyclosporin A [PMID 19770486, 27989131]; dexamethasone [PMID 25047013, 28628672]; disulfiram [PMID 24690739]; dorsomorphin [PMID 27188386]; doxorubicin [PMID 15205334, 29803840]; geldanamycin [PMID 26705709]; genistein [PMID 16474171, 32186404]; indometacin [PMID 28628672]; ivermectin [PMID 32959892]; lipopolysaccharide [PMID 26667767]; manganese(II) chloride [PMID 17175027]; mercury dibromide [PMID 26272509, 27188386]; methylmercury chloride [PMID 23179753, 26272509, 28001369]; nickel atom [PMID 24768652]; nickel sulfate [PMID 22714537]; oxaliplatin [PMID 16510598]; ozone [PMID 32699268]; paracetamol [PMID 26690555, 29067470]; paraquat [PMID 35182771]; phenobarbital [PMID 19159669].
COL12A1 is affected by phenylmercury acetate [PMID 26272509, 27188386]; polychlorobiphenyl [PMID 16474171]; potassium chromate [PMID 22714537]; progesterone [PMID 20226447]; sodium arsenite [PMID 25493608, 29319823]; sunitinib [PMID 31533062]; titanium dioxide [PMID 23825117]; valproic acid [PMID 17963808, 23179753, 24383497, 24896083, 25979313, 26272509 and 2 more]; volatile organic compound [PMID 32699268].
COL12A1 is in a complex with G3BP1; RORA.